ZFPM2-AS1 (Homo sapiens): relations recorded in Comparative Toxicogenomics Database

ZFPM2-AS1 is affected by Didecyldimethylammonium [PMID 32763356]; aristolochic acid A [PMID 33212167]; methylparaben [PMID 31745603]; propofol [PMID 35238236].